Curated chemical-gene interactions, Comparative Toxicogenomics Database
Organism: Homo sapiens

The compound results in decreased activity of protein:
- CYP2A6, CYP2C19, CYP2C9, CYP2E1, CYP3A4 (PMID 15135088)

The compound binds to protein:
- DRD2, HTR2A, HTR2C (PMID 17606915)

The compound results in increased secretion of protein:
- PRL (PMID 9989566)

The compound results in decreased expression of mRNA:
- TAC1 (PMID 15845098)

The compound affects the localization of protein:
- TFEB (PMID 28366621)

The compound results in increased expression of mRNA:
- TMPRSS2 (PMID 32808185)

Interactions in context:
- the compound binds to and results in decreased activity of AR protein (PMID 17606915)
- the compound inhibits the reaction [SLC22A2 protein results in increased uptake of 4-(4-dimethylaminostyryl)-1-methylpyridinium] (PMID 21599003)

Effects on cell and tissue processes:
- the compound inhibits the reaction [Potassium Chloride results in increased vasoconstriction], in Radial Artery (PMID 18678507)

Compound: Fluphenazine (MeSH D005476)
